One Carbon pool by folate in Pseudomonas putida KT2440
Subsystem of iJN746, a genome-scale metabolic model of Pseudomonas putida KT2440. It holds 6 reactions and 7 genes.

reaction | equation | compartment | EC | gene rule | PMID
Dihydrofolate reductase | 7,8-Dihydrofolate + H+ + NADPH <-> NADP+ + 5,6,7,8-Tetrahydrofolate | cytosol | 1.5.1.3 | folA [PP_5132] | -
Phosphoribosylglycinamide formyltransferase | 10-Formyltetrahydrofolate + N1-(5-Phospho-D-ribosyl)glycinamide <-> N2-Formyl-N1-(5-phospho-D-ribosyl)glycinamide + H+ + 5,6,7,8-Tetrahydrofolate | cytosol | 2.1.2.2 | purN [PP_1664] | -
Methylenetetrahydrofolate dehydrogenase (NADP) | 5,10-Methylenetetrahydrofolate + NADP+ <-> 5,10-Methenyltetrahydrofolate + NADPH | cytosol | 1.5.1.5 | folD-2 [PP_2265] or folD-1 [PP_1945] | -
Methenyltetrahydrofolate cyclohydrolase | H2O + 5,10-Methenyltetrahydrofolate <-> 10-Formyltetrahydrofolate + H+ | cytosol | 3.5.4.9, 1.5.1.15 | folD-2 [PP_2265] or folD-1 [PP_1945] | -
Formyltetrahydrofolate deformylase | 10-Formyltetrahydrofolate + H2O -> Formate + H+ + 5,6,7,8-Tetrahydrofolate | cytosol | 3.5.1.10 | purU-1 [PP_0327] or purU [PP_1943] or purU [PP_1367] | -
5 10 methylenetetrahydrofolatereductase  NADPH | 2 H+ + 5,10-Methylenetetrahydrofolate + NADPH -> 5-Methyltetrahydrofolate + NADP+ | cytosol | 1.5.1.20 | metF [PP_4977] | -

Genes: folA, purU-1, purU, purN, folD-2, folD-1, metF